superpathway of fermentation (Chlamydomonas reinhardtii)

Organisms with evidence: Salmonella enterica subsp. enterica serovar Typhimurium str. LT2, Acetoanaerobium sticklandii, Escherichia coli str. K-12 substr. MG1655, Thermotoga maritima, Clostridium acetobutylicum ATCC 824, Chlamydomonas reinhardtii, Clostridium kluyveri, Mycoplasmoides pneumoniae M129, Methanosarcina thermophila, Fructilactobacillus sanfranciscensis, Clostridium acetobutylicum, Paracoccus denitrificans, Roseovarius nubinhibens ISM, Sulfurisphaera tokodaii str. 7, Methanothermobacter thermautotrophicus str. Delta H, Trichomonas vaginalis, Hydrogenobacter thermophilus, Pyrococcus furiosus, Methanococcus maripaludis, Saccharomyces cerevisiae, Lathyrus oleraceus, Zymomonas mobilis, Corynebacterium glutamicum ATCC 13032, Zea mays, Homo sapiens, Cupriavidus pinatubonensis JMP134, Streptococcus mutans, Solanum tuberosum, Nicotiana tabacum, Pseudomonas putida F1, Pseudomonas sp. CF600, Bilophila wadsworthia, Clostridium pasteurianum, Leuconostoc mesenteroides subsp. cremoris, Lactiplantibacillus plantarum, Enterococcus faecium, Rhodospirillum rubrum, Methanosarcina barkeri, Caldanaerobacter subterraneus subsp. tengcongensis
Source: MetaCyc
The source copy stores no step order; order and directions below are inferred from shared metabolites.

Steps:
1. ATP + acetate <=> ADP + acetyl phosphate (EC 2.7.2.15, 2.7.2.1; ACETATEKIN-RXN)
   enzyme: acetate kinase [Salmonella enterica], encoded by eutP (STM2469), eutQ (STM2468)
   enzyme: acetate kinase, gene not recorded
   enzyme: acetate kinase [[Clostridium] sticklandii], encoded by ackA (E3PRH0)
   enzyme: acetate kinase [Escherichia coli], encoded by purT (b1849); located in cytosol
   enzyme: acetate kinase [Thermotoga maritima], encoded by ackA (TM_0274); cofactors: Mn2+; located in cytosol
   enzyme: acetate kinase [Clostridium acetobutylicum], encoded by ackA (CA_C1743); cofactors: Mn2+; inhibited by p-hydroxymercuribenzoate, Hg2+
   enzyme: acetate kinase, gene not recorded (protein Ack); cofactors: Mg2+; inhibited by phenylglyoxal, diethylpyrocarbonate
   enzyme: acetate kinase, gene not recorded; activated by Mg2+ (allosteric)
   enzyme: acetate kinase [Escherichia coli], encoded by ackA (b2296); cofactors: Mg2+; inhibited by p-chloromercuribenzoate; located in cytosol
   enzyme: acetate kinase [Chlamydomonas reinhardtii], encoded by ACK1 (A8J000); located in chloroplast
   enzyme: acetate kinase [Clostridium kluyveri], encoded by ackA (CKL_1391)
   enzyme: acetate kinase [Mycoplasma pneumoniae], encoded by ackA (MPN_533); located in cytosol
   enzyme: acetate kinase [Methanosarcina thermophila], encoded by ack
2. acetyl phosphate + coenzyme A <=> phosphate + acetyl-CoA (EC 2.3.1.8; PHOSACETYLTRANS-RXN)
   enzyme: phosphotransacetylase [Lactobacillus sanfranciscensis], encoded by pta (Q9F1X6)
   enzyme: phosphotransacetylase [Clostridium acetobutylicum], encoded by pta (CA_C1742); activated by K+, ammonium; inhibited by Na+
   enzyme: phosphate acetyltransferase [Escherichia coli], encoded by pta (b2297); activated by phosphoenolpyruvate, pyruvate; inhibited by NADH (noncompetitive), pyruvate, NADPH (noncompetitive), phosphoenolpyruvate, ATP (noncompetitive), ADP (noncompetitive); located in cytosol
   enzyme: phosphotransacetylase, gene not recorded; cofactors: K+; inhibited by phosphate, Na+, sulfate, arsenate
   enzyme: phosphate acetyltransferase [Mycoplasma pneumoniae], encoded by pta (MPN_428); located in cytosol
   enzyme: phosphotransacetylase, gene not recorded
   enzyme: phosphate acetyltransferase [Paracoccus denitrificans], encoded by pta (P39197)
   enzyme: phosphate acetyltransferase, gene not recorded
   enzyme: phosphate acetyltransferase [Roseovarius nubinhibens], encoded by pta (A3SR26)
   enzyme: phosphate acetyltransferase [Escherichia coli], encoded by eutD (b2458); activated by pyruvate; located in cytosol
   enzyme: phosphate acetyltransferase [Chlamydomonas reinhardtii], encoded by PAT2 (A8IZZ9); located in chloroplast
   enzyme: phosphate acetyltransferase [Thermotoga maritima], encoded by pta (TM_1130); activated by Mg2+, ammonium chloride; inhibited by ammonium sulfate; located in cytosol
   enzyme: phosphate acetyltransferase [Salmonella enterica], encoded by pduL (STM2047)
   enzyme: phosphate acetyltransferase [Clostridium kluyveri], encoded by pta (A5N801)
   enzyme: phosphate acetyltransferase [Methanosarcina thermophila], encoded by pta; located in plasma membrane
3. acetyl-CoA + CO2 + 2 reduced ferredoxin [iron-sulfur] cluster + H+ <=> pyruvate + coenzyme A + 2 oxidized ferredoxin [iron-sulfur] cluster (EC 1.2.7.1; PYRUFLAVREDUCT-RXN)
   enzyme: pyruvate:ferredoxin oxidoreductase [Sulfolobus tokodaii], encoded by ST2300 (P72578); cofactors: a [4Fe-4S] iron-sulfur cluster, thiamine diphosphate, Mg2+
   enzyme: pyruvate synthase [Methanothermobacter thermautotrophicus], encoded by porA (MTH_1739) + porB (MTH_1738) + porC (MTH_1740) + porD (MTH_1740.1); cofactors: a [4Fe-4S] iron-sulfur cluster
   enzyme: pyruvate:ferredoxin oxidoreductase, gene not recorded; cofactors: thiamine diphosphate
   enzyme: pyruvate synthase, gene not recorded
   enzyme: pyruvate:ferredoxin oxidoreductase, gene not recorded (protein α subunit + β subunit); cofactors: a [4Fe-4S] iron-sulfur cluster, thiamine diphosphate; inhibited by coenzyme A (competitive)
   enzyme: pyruvate-ferredoxin oxidoreductase, gene not recorded
   enzyme: pyruvate:ferredoxin oxidoreductase [Thermotoga maritima], encoded by porA (TM_0017) + porB (TM_0018) + porC (TM_0015) + porD (TM_0016); cofactors: a [2Fe-2S] iron-sulfur cluster, a [4Fe-4S] iron-sulfur cluster, thiamine diphosphate; inhibited by nitrite
   enzyme: pyruvate:ferredoxin oxidoreductase [Trichomonas vaginalis], encoded by pfoA (Q27088); cofactors: a [4Fe-4S] iron-sulfur cluster, thiamine diphosphate; inhibited by acetyl-CoA (competitive)
   enzyme: pyruvate synthase [Clostridium acetobutylicum], encoded by pfoA (Q97GY6); cofactors: thiamine diphosphate; inhibited by coenzyme A
   enzyme: pyruvate-ferredoxin oxidoreductase, gene not recorded (protein pyruvate-ferredoxin oxidoreductase subunit); cofactors: thiamine, an iron-sulfur cluster
   enzyme: pyruvate:ferredoxin oxidoreductase [Hydrogenobacter thermophilus], encoded by porA (Q9LBF9) + porB (Q9LBF8) + porG (Q9LBF7) + porD (Q9LBG0)
   enzyme: pyruvate ferredoxin oxidoreductase, gene not recorded (protein pyruvate ferredoxin oxidoreductase α subunit + pyruvate ferredoxin oxidoreductase β subunit + pyruvate ferredoxin oxidoreductase δ subunit + pyruvate ferredoxin oxidoreductase γ subunit)
   enzyme: pyruvate:ferredoxin oxidoreductase, gene not recorded
   enzyme: pyruvate synthase [Pyrococcus furiosus], encoded by porG, porD, porB, porA
   enzyme: pyruvate synthase [Hydrogenobacter thermophilus], encoded by porE
   enzyme: pyruvate synthase [Methanococcus maripaludis], encoded by porD, porC, porB, porA
   enzyme: pyruvate synthase [Chlamydomonas reinhardtii], encoded by PFR1
   follows step 6
4. pyruvate + H+ => acetaldehyde + CO2 (EC 4.1.1.1; RXN-6161)
   enzyme: pyruvate decarboxylase, gene not recorded (protein pyruvate ferredoxin oxidoreductase α subunit + pyruvate ferredoxin oxidoreductase β subunit + pyruvate ferredoxin oxidoreductase δ subunit + pyruvate ferredoxin oxidoreductase γ subunit)
   enzyme: pyruvate decarboxylase [Saccharomyces cerevisiae], encoded by PDC5 (YLR134W)
   enzyme: pyruvate carboxy-lyase [Saccharomyces cerevisiae], encoded by PDC1 (YLR044C), PDC6 (YGR087C)
   enzyme: pyruvate decarboxylase [Pisum sativum], encoded by PDC1 (P51850)
   enzyme: pyruvate decarboxylase [Zymomonas mobilis], encoded by pdc (ZMO1360); cofactors: Mg2+, thiamine diphosphate
   enzyme: pyruvate decarboxylase, gene not recorded; inhibited by K+ (competitive), potassium chloride (competitive)
   enzyme: pyruvate decarboxylase [Chlamydomonas reinhardtii], encoded by PDC3
   enzyme: pyruvate decarboxylase [Pyrococcus furiosus], encoded by porG, porD, porB, porA
   follows step 7
5. ethanol + NAD+ <=> acetaldehyde + NADH + H+ (EC 1.1.1.1; ALCOHOL-DEHYDROG-RXN)
   enzyme: alcohol dehydrogenase, gene not recorded
   enzyme: alcohol dehydrogenase [Clostridium acetobutylicum], encoded by adhE (CA_P0162)
   enzyme: ethanol dehydrogenase [Corynebacterium glutamicum], encoded by fadH (Q8NTI8); activated by Zn2+; inhibited by EDTA
   enzyme: alcohol dehydrogenase [Saccharomyces cerevisiae], encoded by ADH5 (YBR145W)
   enzyme: alcohol dehydrogenase [Zea mays], encoded by ADH1 (P00333)
   enzyme: alcohol dehydrogenase [Chlamydomonas reinhardtii], encoded by ADH1 (A8JI07); located in chloroplast
   enzyme: ethanol dehydrogenase [Saccharomyces cerevisiae], encoded by ADH1 (YOL086C), ADH3 (YMR083W), ADH2 (YMR303C)
   enzyme: ethanol:NAD+ oxidoreductase [Homo sapiens], encoded by ADH1B (P00325); inhibited by N-isopropylformamide, a sulfoxide, 4-methylpyrazole
   enzyme: ethanol dehydrogenase, gene not recorded
   enzyme: ethanol dehydrogenase [Ralstonia eutropha], encoded by furX (Q46UZ9)
   enzyme: NAD-dependent alcohol dehydrogenase [Streptococcus mutans], encoded by adhE (P72480)
   enzyme: ethanol dehydrogenase [Escherichia coli], encoded by adhE (b1241); cofactors: Fe2+; activated by 3-pyridinecarboxaldehyde adenine dinucleotide, NAD+, a thiol; inhibited by AMP, ADP-D-ribose, AMP (competitive), guaiacol, benzaldehyde (competitive); located in cytosol
   enzyme: alcohol dehydrogenase [Solanum tuberosum], encoded by ADH1 (P14673)
   enzyme: ethanol dehydrogenase [Escherichia coli], encoded by adhP (b1478); inhibited by 4-methylpyrazole (noncompetitive), pyrazole (noncompetitive); located in cytosol
   enzyme: alcohol dehydrogenase, gene not recorded; inhibited by pyrazole
   enzyme: alcohol dehydrogenase [Pisum sativum], encoded by adh (P12886)
   enzyme: alcohol dehydrogenase [Nicotiana tabacum], encoded by ADH2 (Q6IVK8)
   enzyme: alcohol dehydrogenase [Salmonella enterica], encoded by eutG
6. acetaldehyde + coenzyme A + NAD+ <=> acetyl-CoA + NADH + H+ (EC 1.2.1.10; ACETALD-DEHYDROG-RXN)
   enzyme: acylating aldehyde dehydrogenase [Pseudomonas putida], encoded by todI (Q51949)
   enzyme: acetaldehyde dehydrogenase [Clostridium acetobutylicum], encoded by adhE (CA_P0162)
   enzyme: acetaldehyde dehydrogenase [Escherichia coli], encoded by adhE (b1241); cofactors: Fe2+; activated by a thiol, 3-pyridinecarboxaldehyde adenine dinucleotide, NAD+; inhibited by AMP (competitive), guaiacol, ADP-D-ribose, benzaldehyde (competitive), AMP; located in cytosol
   enzyme: acetaldehyde dehydrogenase (acetylating) [Salmonella enterica], encoded by eutE (STM2463)
   enzyme: acetaldehyde dehydrogenase (acetylating) [Escherichia coli], encoded by mhpF (b0351); inhibited by acetaldehyde (competitive); located in cytosol
   enzyme: acetaldehyde dehydrogenase [Chlamydomonas reinhardtii], encoded by ADH1 (A8JI07); located in chloroplast
   enzyme: acetaldehyde dehydrogenase [Escherichia coli], encoded by eutE (b2455); located in cytosol
   enzyme: acetaldehyde dehydrogenase, gene not recorded
   enzyme: aldehyde dehydrogenase, gene not recorded
   enzyme: acetaldehyde dehydrogenase (acylating) [Pseudomonas sp. CF600], encoded by dmpF (Q52060)
   enzyme: acetaldehyde dehydrogenase (acetylating) [Bilophila wadsworthia], encoded by adhE (HMPREF0179_00640)
   enzyme: acetaldehyde dehydrogenase [Pseudomonas putida], encoded by cmtH
   follows step 4
7. formate + acetyl-CoA <=> pyruvate + coenzyme A (EC 2.3.1.54; PYRUVFORMLY-RXN)
   enzyme: pyruvate formate lyase, gene not recorded; activated by pyruvate formate lyase activating enzyme
   enzyme: pyruvate formate-lyase [Streptococcus mutans], encoded by pfl (SMU_402); inhibited by glycerone phosphate, D-glyceraldehyde 3-phosphate
   enzyme: pyruvate formate-lyase, gene not recorded (protein activated 2-ketobutyrate formate-lyase / pyruvate formate-lyase 4)
   enzyme: pyruvate formate-lyase [Escherichia coli], encoded by pflB (b0903); inhibited by phosphinate (irreversible), methacrylate (irreversible), oxygen (irreversible); located in cytosol
   enzyme: pyruvate formate-lyase [Clostridium pasteurianum], encoded by pfl (Q46266)
   enzyme: pyruvate formate-lyase [Escherichia coli], encoded by tdcE
   enzyme: pyruvate formate-lyase [Chlamydomonas reinhardtii], encoded by PFL1 (A8HMX2); located in mitochondrion, chloroplast
   follows step 2
8. pyruvate + NADH + H+ <=> (R)-lactate + NAD+ (EC 1.1.1.28; DLACTDEHYDROGNAD-RXN)
   enzyme: D-lactate dehydrogenase [Chlamydomonas reinhardtii], encoded by LDH1 (B0LUZ5)
   enzyme: D-lactate dehydrogenase, gene not recorded (protein D-lactate dehydrogenase subunit); inhibited by arsenate, Mg2+, hydroxylamine, ATP, 2,4-dinitrophenol, EDTA, azide
   enzyme: D-lactate dehydrogenase [Leuconostoc mesenteroides], encoded by D-ldh (P51011)
   enzyme: D-lactate dehydrogenase [Lactobacillus plantarum], encoded by ldhD (lp_2057); cofactors: NAD+
   enzyme: D-lactate dehydrogenase [Escherichia coli], encoded by ldhA (b1380); activated by 2-oxobutanoate, pyruvate (allosteric); inhibited by ATP, oxamate (mixed); located in cytosol
   enzyme: D-lactate dehydrogenase [Enterococcus faecium], encoded by vanH (Q7B609)
   follows step 3
9. H2 + 2 oxidized ferredoxin [iron-sulfur] cluster <=> 2 reduced ferredoxin [iron-sulfur] cluster + 2 H+ (EC 1.12.7.2; HYDROG-RXN)
   enzyme: Fe hydrogenase, gene not recorded; activated by Fe-hydrogenase assembly protein
   enzyme: hydrogenase [Rhodospirillum rubrum], encoded by cooH (P31895) + cooU (P72319) + cooX (P72318) + cooL (P72317) + cooK (P77937) + cooM (P72316)
   enzyme: Ech hydrogenase [Methanosarcina barkeri], encoded by echA (O59652) + echB (O59653) + echC (O59654) + echD (O59655) + echE (O59656) + echF (O59657); cofactors: a [4Fe-4S] iron-sulfur cluster, Ni2+
   enzyme: hydrogenase [Pyrococcus furiosus], encoded by mbhN (Q8U0Z4) + mbhM (Rru_A1562) + mbhL (mll1367) + mbhK (RF_0565) + mbhJ (Q9V0S7), mbhA, mbhB, mbhC, mbhD, mbhE, mbhF, mbhG, mbhH, mbhI
   enzyme: hydrogenase, encoded by HYDA1
   enzyme: hydrogenase [Caldanaerobacter subterraneus], encoded by echA, echB, echC, echD, echE, echF

Genes (76): eutP, ackA, purT, ACK1, eutQ, ack, pta, eutD, PAT2, pduL, ST2300, porA, porB, porC, porD, pfoA, porG, porE, PFR1, PDC5, PDC1, pdc, PDC6, PDC3, adhE, fadH, ADH5, ADH1, ADH1B, ADH3, furX, adhP, adh, ADH2, eutG, todI, eutE, mhpF, dmpF, cmtH, pfl, pflB, tdcE, PFL1, LDH1, D-ldh, ldhD, ldhA, vanH, cooH, cooU, cooX, cooL, cooK, cooM, echA, echB, echC, echD, echE, echF, mbhN, mbhM, mbhL, mbhK, mbhJ, mbhA, mbhB, mbhC, mbhD, mbhE, mbhF, mbhG, mbhH, mbhI, HYDA1

Identifier: PWY4LZ-257
Synonyms: pyruvate fermentation (Chlamydomonas overview); superpathway of fermentation from pyruvate (Chlamydomonas reinhardtii); pyruvic acid fermentation (Chlamydomonas overview)
Pathway class: Fermentation of Pyruvate
Sub-pathways: pyruvate fermentation to ethanol II; pyruvate fermentation to ethanol I; pyruvate fermentation to acetate VII
Linked pathways: an oxidized ferredoxin [iron-sulfur] cluster -> an apo-[FeFe] hydrogenase subunit => an active [FeFe] hydrogenase subunit
Expected taxonomic range: Viridiplantae
Key reactions: phosphate acetyltransferase; pyruvate synthase; pyruvate decarboxylase
